Rhodium
Homo sapiens, Comparative Toxicogenomics Database, MeSH D012238

Rhodium binds to protein:
- ALB (PMID 16797714)

Effects on cell and tissue processes:
- Rhodium analog results in increased apoptotic process, in Cell Line, Tumor (PMID 18476001)
- Rhodium analog results in increased apoptotic process, in U937 Cells (PMID 18476001)
- Rhodium analog results in increased apoptotic process, in Jurkat Cells (PMID 18476001)
